Reaction: Ley glycolipid [side 1] = Ley glycolipid [side 2]
Mass and charge balanced. Transport between compartments.
Compounds:
- Ley glycolipid (MNXM1104479; biggM:fucfuc12gal14acglcgalgluside_hs), C57H99N2O31*, charge 0, SMILES [*]C(=O)N[C@@H](CO[C@@H]1O[C@H](CO)[C@@H](O[C@@H]2O[C@H](CO)[C@H](O)[C@H](O[C@@H]3O[C@H](CO)[C@@H](O[C@@H]4O[C@H](CO)[C@H](O)[C@H](O)[C@H]4O[C@@H]4O[C@@H](C)[C@@H](O)[C@@H](O)[C@@H]4O)[C@H](O[C@@H]4O[C@@H](C)[C@@H](O)[C@@H](O)[C@@H]4O)[C@H]3NC(C)=O)[C@H]2O)[C@H](O)[C@H]1O)[C@H](O)/C=C/CCCCCCCCCCCCC

The same reaction in each source database:
- BiGG: Ley glycolipid [model boundary] = Ley glycolipid [extracellular]
- BiGG: Ley glycolipid [cytosol] = Ley glycolipid [extracellular]
- BiGG: Ley glycolipid [cytosol] = Ley glycolipid [Golgi]

Names: Ley glycolipid exchange; Blood group intracellular transport

Source identifiers: BiGG EX_fucfuc12gal14acglcgalgluside_hs_e, BiGG FUCFUC12GAL14ACGLCGALGLUSIDEte, BiGG FUCFUC12GAL14ACGLCGALGLUSIDEtg
MetaNetX MNXR99686
